Atrazine degradation in an organism that the file does not name
Subsystem of Published model mus_musculus, a genome-scale metabolic model of an organism that the file does not name. It holds 3 reactions.
The model file names no subsystems; reactions are grouped by the subsystem or pathway that their identifiers have in BiGG, VMH, KEGG or MetaCyc, so a group may be only a fragment of its pathway.

1. rxn04779
   H2O + Cyromazine → NH3 + N-Cyclopropylammeline  (cytosol)

2. rxn04780
   H2O + N-Cyclopropylammeline → NH3 + N-Cyclopropylammelide  (cytosol)

3. rxn04781
   H2O + N-Cyclopropylammelide → Cyanuric acid + Cyclopropylamine  (cytosol)